A KEGG ortholog group

Name of this ortholog: myxothiazol nonribosomal peptide synthase MtaG
KEGG ortholog K28578
Symbol: mtaG
